A glycan

## Properties
  Mass: 504.4
  Composition: (Gal)1 (Glc)2

This glycan is (Gal)1 (Glc)2.
KEGG glycan G08967

## Cross-references
  CCSD
  GlyTouCan: G98948XS
  JCGGDB: JCGG-STR026944
